Pathway figure: Hypothetical mechanisms between inhibition of p38A MAPK and biomarker-related changes in cerebral tissue
Paper: Inhibition of p38α MAPK increases short-term astrocyte reactivity: the exploratory VIP trial in early Alzheimer’s disease. Dominique Gouilly, et al. J Neuroinflammation. 2025;22(NA). PMC12752131, F4

Caption: Hypothetical mechanisms between inhibition of p38α MAPK and biomarker-related changes in cerebral tissue. Amyloid plaques and tau pathology can stimulate microglial and astrocyte responses, which in turn lead to tau hyperphosphorylation and neuronal damage through the p38α MAPK pathway [15]. In our study, neflamapimod, a selective inhibitor of the p38α MAPK, increased short-term reactive astrogliosis via CSF GFAP compared to placebo, and lowered CSF p-tau levels compared to baseline within the neflamapimod group. This might suggest an effect of reactance in which blocking the p38α MAPK pathway might exacerbate the response of astrocytes. Figure created using the Mind the Graph platform. CSF refers to cerebrospinal fluid and PET to positron emission tomography
